Target: RBFOX1
Organism: Homo sapiens
Identifier: Q9NWB1
Protein name: RNA binding protein fox-1 homolog 1

Regulation collected from pathway and interaction resources:
1. AR (Androgen receptor) regulates transcription of RBFOX1 [HTRIdb; PMID 20610535]
2. FOXP3 (Forkhead box protein P3) regulates transcription of RBFOX1 [HTRIdb; PMID 20554955]
3. MECP2 (Methyl-CpG-binding protein 2) represses transcription of RBFOX1 [SIGNOR; PMID 18511691]
4. Binding partners, no direction known: ATN1 [Lit-BM-17, SPIKE; PMID 16713569]; ATXN1 [Lit-BM-17, SPIKE; PMID 16713569]; DAZAP2 [HuRI, IntAct; PMID 24722188, 32296183]; FAM168A [HuRI, IntAct; PMID 24722188, 32296183]; MAGED1 [Lit-BM-17, SPIKE; PMID 16713569, 24722188]; NUMBL [Lit-BM-17, SPIKE; PMID 16713569]; PLEKHA5 [Lit-BM-17, SPIKE; PMID 16713569]; PSMF1 [Lit-BM-17, SPIKE; PMID 16713569]; QKI [Lit-BM-17, SPIKE; PMID 16713569]; RBFOX2 [Lit-BM-17, SPIKE; PMID 16713569]; RBPMS [HuRI, IntAct; PMID 24722188, 32296183]; RHOXF2 [Lit-BM-17, SPIKE; PMID 16713569, 24722188]

Intercellular roles and location: intracellular